Relations of Homo sapiens PRKAG2 in INOH, through Pathway Commons
The pairs below are inferred automatically from reactions and complexes. Any citations are for those, not for the pair itself. Where INOH names a whole class, such as kinases, every member is listed, tested or not.

PRKAG2 changes the state of AKT1 [PMID 13678960, 15996891, 16303314]; AKT2 [PMID 13678960, 15996891, 16303314]; AKT3 [PMID 13678960, 15996891, 16303314].
PRKAG2 controls phosphorylation of AKT1 [PMID 15996891, 16303314]; AKT2 [PMID 15996891, 16303314]; AKT3 [PMID 15996891, 16303314]; TSC2 [PMID 14651849, 15780592, 17097148, 17277771, 17386266, 18466115 and 1 more].